Relations of Homo sapiens HTR1E in Comparative Toxicogenomics Database, through Pathway Commons
This database curates links between chemicals and genes. Its gene-to-gene pairs are inferred by rule, often only because both genes are linked to the same chemical, so the cited papers may not show a direct effect.

HTR1E has its state changed by CAT [PMID 11435997, 30102254]; HTR1D [PMID 17203304, 30102254]; ITGB3 [PMID 16724005, 17203304, 30102254]; MAOA [PMID 18405062, 30102254]; PARP1 [PMID 21990073, 30102254]; SLC6A4 [PMID 17203304, 30102254]; TPH1 [PMID 17203304, 18405062, 30102254].
HTR1E is affected by Copper [PMID 20971185]; Resveratrol [PMID 23557933]; all-trans-retinoic acid [PMID 23724009]; benzo[a]pyrene [PMID 27901495]; bis(2-ethylhexyl) phthalate [PMID 31163220]; endocannabinoid [PMID 30102254]; hydrogen peroxide [PMID 18951874]; niclosamide [PMID 36318118]; sarin [PMID 19522546]; serotonin; sodium arsenite [PMID 28589171]; triclosan [PMID 30510588]; valproic acid [PMID 25979313, 29154799].